MNXR156074: Very-long-chain (3R)-3-hydroxyacyl-CoA dehydratase (20:0 forming)

Reaction: 3-hydroxyeicosanoyl-CoA (MNXM1091786) = (2E)-eicosenoyl-CoA (MNXM1092946) + H2O (WATER)
Not balanced or not checked.
Compounds:
- 3-hydroxyeicosanoyl-CoA (MNXM1091786; biggM:3heicoscoa)
- (2E)-eicosenoyl-CoA (MNXM1092946; biggM:eicos2coa)
- H2O (WATER; mnx:WATER), H2O, charge 0, SMILES [H]O[H]

The same reaction in each source database:
- BiGG 3HAD200_c (Very-long-chain (3R)-3-hydroxyacyl-CoA dehydratase (20:0 forming)): H2O H2O + (2E)-eicosenoyl-CoA = 3-hydroxyeicosanoyl-CoA
- BiGG ECH201_2E_x (Enoyl-CoA hydratase (20:1(2E))): 3-hydroxyeicosanoyl-CoA = H2O H2O + (2E)-eicosenoyl-CoA
